Text mining of the figure suggests these Homo sapiens genes: TNF, MRAS, RAPGEF6, TERF2IP, ICAM1

Caption: Presumptive signaling pathway. On binding to the receptor (1), TNF-α activates M-Ras (2). The activated M-Ras recruits RA-GEF-2 from the cytoplasm to the plasma membrane (3), and RA-GEF-2 activates Rap1 in the plasma membrane (4) to induce LFA-1 activation (5) and adherence to ICAM-1 (6).
Paper: The M-Ras-RA-GEF-2-Rap1 Pathway Mediates Tumor Necrosis Factor-α–dependent Regulation of Integrin Activation in Splenocytes. Yoko Yoshikawa, et al. Mol Biol Cell. 2007 Aug;18(8):2949-2959. PMC1949361, F7
Pathway figure: Presumptive signaling pathway
